Inhibition and induction of autophagy
β Cell and Autophagy: What Do We Know?. Hamid-Reza Mohammadi-Motlagh, et al. Biomolecules. 2023 Apr;13(4). PMC10136307, F2

Inhibition and induction of autophagy. (a) Nutrient availability: when nutrients are available, mTORC1 is activated and forms a complex accompanied by ULK1, Atg13, Atg101, and FIP200 (200 kDa FAK-family interacting protein) [23]. The developed complex inactivates ULK1 through its phosphorylation, which inhibits autophagy. (b) In starvation conditions, mTORC1 is inhibited by dissociation from the ULK1 complex. Meanwhile, the ULK1 is dephosphorylated and activated by AMPK. The activated ULK1 induces autophagy by phosphorylation of Atg13 and FIP200. Then, the Beclin-1 (Bcl-2-interacting protein) is released from Bcl-2 to form a complex with a set of proteins, including Vps34, Vps15, and Atg14L, resulting in autophagosome formation/maturation [23]. This process is accomplished via the Atg proteins in two ubiquitin-like conjugation pathways [24]. Finally, the lipidated LC3 (LC3-II) is localized to the autophagolysosome membrane [25]. LC3 interacts with p62 to engulf ubiquitinated proteins, and within the autophagolysosomes, the lysosomal hydrolases will then degrade the contents.

Candidate Homo sapiens genes, from OCR of the figure and alias matching: ATG13, ULK1, ATG101, UVRAG, ATG12, ATG5, ATG7, ATG10
